L-citrulline biosynthesis

Organism: Arabidopsis thaliana
Source: AraCyc 15.0

Identifier: CITRULBIO-PWY
Pathway class: L-citrulline Biosynthesis
Evidence: computational, curator inference

Summary:
Supporting evidence for this pathway in Arabidopsis thaliana col: This pathway is on the list of Accept-If-Predicted Pathways, which includes pathways that are present widely throughout the plant kingdom. 

Summary from MetaCyc:

General Background

L-citrulline is a non-standard amino acid that is not normally incorporated into proteins during protein synthesis. The name citrulline was coined in 1930 from Citrullus, the Latin name of the watermelon, from which it was first isolated. Free citrulline is formed mainly by catabolism of amino acids in the small intestine, as an intermediate in the conversion of ammonia to urea in the urea cycle, and as a by-product during the production of nitric oxide (see L-citrulline-nitric oxide cycle). In addition, citrulline is also formed by modification of arginine residues in proteins (see protein citrullination).

About This Pathway

Most of the citrulline circulating in the blood of mammals comes from glutamine conversion in enterocytes, the intetsinal absorptive cells found in the mucosa of the small intestine. Several other amino acids can also act as citrulline precursors, including glutamate, proline, and arginine. In rats, 28% of these metabolized amino acids are converted into citrulline. Two glutamate molecules are required for the synthesis of each citrulline molecule, only one of which can be substituted by another amino acid.

The citrulline that is formed in the intestinal mucosa enters the blood stream, and reaches the kidneys, where it is converted into arginine (see superpathway of L-citrulline metabolism). In adults, this citrulline to arginine conversion provides the body's full arginine requirements [PMID 16082501]. About 83% of the citrulline released from the intestine is metabolized by the kidneys [PMID 7325229], and the rest is used for nitric acid production within other tissues.

In newborn mammals, which have a much larger need for arginine, proline is the main source of citrulline synthesis in the gut [PMID 10329997]. In addition, in new borns conversion of citrulline to arginine is not limited to the kidneys, and occurs in the intestinal mucosa as well.

Inhibition of intestinal citrulline synthesis causes severe growth retardation [PMID 4083357].

Steps:
1. L-glutamine + H2O => L-glutamate + ammonium (EC 3.5.1.38, 3.5.1.2; GLUTAMIN-RXN)
   enzyme: AT2G03667.1, encoded by AT2G03667.1; evidence: computational
   enzyme: glutaminase, encoded by PDX2 (AT5G60540.1); Km L-glutamine 1920 µM; evidence: computational, experimental, PMID 16157873, 17468224
   enzyme: glutamate synthase (ferredoxin), encoded by AT2G41220.1; evidence: computational
   enzyme: glutaminase, encoded by AT4G02120.2; evidence: computational
2. L-glutamate + ATP => γ-L-glutamyl 5-phosphate + ADP (EC 2.7.2.11; GLUTKIN-RXN)
   enzyme: glutamate 5-kinase, encoded by AT3G55610.1; evidence: computational
3. γ-L-glutamyl 5-phosphate + NADPH + H+ => L-glutamate-5-semialdehyde + phosphate + NADP+ (EC 1.2.1.41; GLUTSEMIALDEHYDROG-RXN)
   enzyme: glutamate-5-semialdehyde dehydrogenase, encoded by AT3G55610.1; evidence: computational
4. an electron-transfer quinone + L-proline [in] => an electron-transfer quinol + H+ [in] + (S)-1-pyrroline-5-carboxylate [in] (EC 1.5.5.2; RXN-14903)
   enzyme: AT5G38710.1, encoded by AT5G38710.1; evidence: computational
   enzyme: proline dehydrogenase, encoded by AT3G30775.1; evidence: experimental, PMID 8776899
   enzyme: AT3G30775.1, encoded by AT3G30775.1; evidence: computational
   enzyme: proline dehydrogenase, encoded by AT5G38710.1; evidence: computational, experimental, PMID 20403182
5. H+ + H2O + (S)-1-pyrroline-5-carboxylate <=> L-glutamate-5-semialdehyde (SPONTPRO-RXN; spontaneous)
   part of the overall reaction (S)-1-pyrroline-5-carboxylate + NAD+ + 2 H2O => H+ + L-glutamate + NADH
   enzyme: 1-pyrroline-5-carboxylate dehydrogenase, encoded by AT5G62530.1; located in mitochondrion; evidence: computational
6. L-glutamate + L-glutamate-5-semialdehyde <=> L-ornithine + 2-oxoglutarate (EC 2.6.1.13; ORNITHINE-GLU-AMINOTRANSFERASE-RXN)
   no enzyme is linked to this step in the database
   follows step 3
7. H2O + L-arginine => urea + L-ornithine (EC 3.5.3.1; ARGINASE-RXN)
   enzyme: arginase, encoded by ARGAH2 (AT4G08900.1); evidence: experimental, PMID 7770544, 7770520. Note: The cDNA encoding arginase (EC 3.5.3.1) has been identified in Arabidopsis thaliana. Its molecular function of catalyzing the hydrolysis of L-arginine to form urea and L-ornithine has bee confirmed by functional complementation of an arginase-deficient yeast mutant. It has been suggested that the enzyme is involved in the mobilization of storage protein nitrogen [PMID 7770544]. The relationship of this urea cycle enzyme with the urea degradation has been demonstrated by the inhibition of urease which resulted in the accumulation of urea due to the metabolic activity of arginase [PMID 7770520].
   enzyme: arginase, encoded by ARGAH1 (AT4G08870.1); evidence: experimental, PMID 18425591
   enzyme: arginase, encoded by ARGAH2 (AT4G08900.1); evidence: experimental, PMID 7770544
8. L-ornithine + carbamoyl phosphate <=> H+ + L-citrulline + phosphate (EC 2.1.3.3; ORNCARBAMTRANSFER-RXN)
   enzyme: ornithine carbamoyltransferase, encoded by OTC (AT1G75330.1); evidence: experimental, PMID 10561504
   enzyme: ornithine carbamoyltransferase, gene not recorded; located in mitochondrion; evidence: experimental, PMID 15273293. Note: The glycine-dependent conversion of ornithine to citrulline was detected in highly purified Arabidopsis leaf mitochondria [PMID 15273292]. It was also found that the product citrulline was exported outside of mitochondria indicating of the presence of a mitochondrial citrulline transporter.
   follows step 6

Genes (28): AT2G03667, PDX2, GLU2, AT4G02120, P5CS2, AT5G38710, ERD5, ALDH12A1, ARGAH1, ARGAH2, OTC, GLU1, PDX1.2, RSR4, PDX1L4, PDX1.1, CARB, CARA, ASN1, ASN2, ASN3, emb2742, AT1G30820, AT2G34890, AT4G20320, AT1G63660, AT-HF, DELTA-OAT
